Pathway: methylglyoxal degradation
Organism: Alkalilimnicola ehrlichii (strain ATCC BAA-1101 / DSM 17681 / MLHE-1)

Class: Secondary metabolite metabolism

Sub-pathway: (R)-lactate from methylglyoxal
Step 2 of 2: Hydroxyacylglutathione hydrolase, gene gloB (Mlg_1994), UniProt Q0A751, EC 3.1.2.6
  an S-(2-hydroxyacyl)glutathione + H2O = a 2-hydroxy carboxylate + glutathione + H(+) [RHEA:21864]
  Cofactors: Zn(2+)
  Evidence for the pathway: by sequence model
